SynGO synapse annotation of Srgap2
GO-CAM causal activity model. Organism: Mus musculus.
Rationale: In Fig. 4A Srgap2 antibody staining shows a punctate pattern which overlaps with presynaptic marker Synapsin1 and excitatory postsynaptic marker Homer1. In Fig. 4B overexpressed Srgap2-mRFP shows colocalization with overexpressed Homer1c-GFP in dendritic spines. Figure S4 shows Immunoblots of homogenates and synaptic fractions from P15 mouse brains. SRGAP2 is enriched biochemical fractions of the postsynaptic density (PSD) similar to SAP102 (DLG3).. Experimental description: Charrier et al. 2012: rabbit-anti-SRGAP2 C-terminal, antibody [Guerrier et al., 2009] Guerrier et al. 2009: rabbit anti-srGAP2 (gift of Gong Ju, Shanghai JiaoTong University; (Yao et al., 2008)) From Yao et al. 2008: The antigen peptides were low homologous domains (LHD) of the respective srGAP amino acid sequences, sorted out using the software CLUSTAL W, as shown in Fig. 1. Figure 1. srGAP2, residues 811-920: TEDGVVERSSPKSEIEVISEPPEEKVTARAGASCPSGGHVADIYLAN INKQRKRPESGSIRKTFRSDSHGLSSSLTDSSSPGVGASCRPSSQPIMSQSLPKEGPDKCSIS
Gene products: Srgap2

Annotated activities:
1. activity of Srgap2 [PMID 22559944]
   occurs in: postsynaptic density (part of glutamatergic synapse (part of cerebral cortex)) [PMID 22559944]